clpxa (ZFIN:ZDB-GENE-040912-143)
GO-CAM causal activity model. Organism: Danio rerio.

Annotated activities:
- clpxa acts causally upstream of or within erythrocyte development [mutant phenotype: PMID 25957689]